Regulon: TPP regulon
Species: Psychromonas sp. CNPT3
Database: RegPrecise 3
Biological process: Thiamine biosynthesis
Effector: Thiamine pyrophosphate
Regulator family: RF00059
Regulog: TPP - Psychromonadaceae/Aeromonadales
Regulator type: RNA regulatory element
Size: 12 genes in 2 operons
Method: comparative genomics reconstruction; positions are relative to the first gene's start codon

Regulated operons:
- thiD-thiZ-thiX-thiY-tenA-thiM. Element: TTCGATAGTCGGGGG... at -169 (score 73.6). Genes: thiD (PCNPT3_06913): Phosphomethylpyrimidine kinase (EC 2.7.4.7); thiZ (PCNPT3_06918): Hydroxymethylpyrimidine ABC transporter, ATPase component; thiX (PCNPT3_06923): Hydroxymethylpyrimidine ABC transporter, transmembrane component; thiY (PCNPT3_06928): Hydroxymethylpyrimidine ABC transporter, substrate-binding component; tenA (PCNPT3_06933): Thiaminase II (EC 3.5.99.2); thiM (PCNPT3_06938): Hydroxyethylthiazole kinase (EC 2.7.1.50).
- thiC-thiDE-thiF-thiS-thiG-thiH. Element: GCACTTCTTGTCGGA... at -181 (score 71.3). Genes: thiC (PCNPT3_13027): Thiamin biosynthesis protein ThiC; thiDE (PCNPT3_13022): Phosphomethylpyrimidine kinase (EC 2.7.4.7) / Thiamin-phosphate pyrophosphorylase (EC 2.5.1.3); thiF (PCNPT3_13017): Sulfur carrier protein adenylyltransferase ThiF; thiS (PCNPT3_13012): Sulfur carrier protein ThiS; thiG (PCNPT3_13007): Thiazole biosynthesis protein ThiG; thiH (PCNPT3_13002): Thiazole biosynthesis protein ThiH.
